Organism: Mus musculus
Source: PhosphoSitePlus regulatory sites

Modified sites with a known effect (3):
- K492 acetylation: LEFSRDRkSMSVYCT | function: enzymatic activity, inhibited | note: regulation of ATPase activity, binding of ATP to SERCA2a | PMID 30786847
- K585 sumoylation: EDSANFIkYETNLTF | function: protein stabilization | process: apoptosis, inhibited | PMID 29421780
- S663 phosphorylation: EFDELSPsAQRDACL | function: enzymatic activity, inhibited | process: cell growth, inhibited | note: ,regulates Ca2+ homeostasis | PMID 37291092

Protein: Atp2a2 (ATPase, Ca++ transporting, cardiac muscle, slow twitch 2)
Protein type: Cell adhesion; EC 3.6.3.8; Endoplasmic reticulum; Hydrolase; Membrane protein, integral; Membrane protein, multi-pass; Transporter; Transporter, ion channel
UniProt: O55143
